Target: ADH1A
Organism: Homo sapiens
Identifier: P07327
Protein name: Alcohol dehydrogenase 1A

Regulation collected from pathway and interaction resources:
1. PSIP1 (PC4 and SFRS1-interacting protein) activates ADH1A [SPIKE; PMID 15238362]
2. Signalling regulators without a cited paper, each inhibits ADH1A: CDH2 [Wang]
3. GATA2 (Endothelial transcription factor GATA-2) induces transcription of ADH1A [DoRothEA-A, ExTRI, GOA, HTRI, HTRIdb, NTNU.Curated, TRRUST, DoRothEA confidence A; PMID 16153155]
4. Small molecules without a cited paper, each acts on ADH1A: 42890, 6253, 657237 [CancerDrugsDB]
5. Binding partners, no direction known: ADH1A [HINT, HPRD; PMID 11274460, 15449945, 9982]

Intercellular roles and location: intracellular